Pathway: AMP biosynthesis via salvage pathway
Organism: Corynebacterium efficiens (strain DSM 44549 / YS-314 / AJ 12310 / JCM 11189 / NBRC 100395)

Class: Purine metabolism

Sub-pathway: AMP from ADP
Step 1 of 1: Adenylate kinase, gene adk (CE0565), UniProt Q8FS39, EC 2.7.4.3
  AMP + ATP = 2 ADP [RHEA:12973]
  Location: Cytoplasm
  Function: Catalyzes the reversible transfer of the terminal phosphate group between ATP and AMP. Plays an important role in cellular energy homeostasis and in adenine nucleotide metabolism.
  Evidence for the pathway: by sequence model

Sub-pathway: AMP from adenine
Step 1 of 1: Adenine phosphoribosyltransferase, gene apt (CE1768), UniProt Q8FPL0, EC 2.4.2.7
  AMP + diphosphate = 5-phospho-alpha-D-ribose 1-diphosphate + adenine [RHEA:16609]
  Location: Cytoplasm
  Evidence for the pathway: by sequence model
